Organism: Tuber borchii (White truffle)

Sub-pathway: pyruvate from D-glyceraldehyde 3-phosphate
Step 4 of 5: Enolase, gene eno-1, UniProt Q6W3C0, EC 4.2.1.11
  (2R)-2-phosphoglycerate = phosphoenolpyruvate + H2O [RHEA:10164]
  Cofactors: Mg(2+)
  Location: Cytoplasm

Pathway: glycolysis (carbohydrate degradation) in Tuber borchii (White truffle).
